A compound

[Properties]
Formula: C33H40O16
Exact mass: 692.2316
Mol weight: 692.66

[Reactions]
Curcumin monoglucoside + UDP-glucose <=> this compound + UDP (R08814, EC 2.4.1.-)

[Pathways]
Stilbenoid, diarylheptanoid and gingerol biosynthesis (map00945)
Biosynthesis of secondary metabolites (map01110)

[Classification]
Lipids > PK  Polyketides > PK15 Phenolic lipids > PK1502 Alkyl catechols and derivatives
Dietary phytochemicals [br08012.html] > Other phytochemicals

Name of this compound: Curcumin diglucoside
KEGG compound C17750

[Cross-references]
PubChem: 96024077
ChEBI: 81315
J-GLOBAL: J2.829.453K
